# Nicotinate phosphoribosyltransferase (gene NAPRT1, UniProt Q6XQN6, HMDBP08877, locus 8q24.3); also called FHA-HIT-interacting protein, NAPRTase, Nicotinate phosphoribosyltransferase domain-containing protein 1

Organism: Homo sapiens
EC: 6.3.4.21
Location: Cytoplasm; cytosol
General function: Involved in nicotinate phosphoribosyltransferase activity
Specific function: Catalyzes the conversion of nicotinic acid (NA) to NA mononucleotide (NaMN). Essential for NA to increase cellular NAD levels and prevent oxidative stress of the cells.
Domains: NAPRTase (PF04095)

## Reactions
reaction R01724 (experimental data)

## Pathways
NAD(+) biosynthesis; Nicotinate and nicotinamide metabolism (map00760)

## Associated metabolites
NAD; Nicotinic acid mononucleotide; Pyrophosphate; Nicotinic acid; Phosphoribosyl pyrophosphate

## Gene Ontology
Biological process: NAD biosynthetic process; response to oxidative stress; water-soluble vitamin metabolic process; NAD metabolic process; nicotinamide metabolic process; nicotinate nucleotide salvage
Cellular component: cytosol; nucleus; Golgi apparatus
Component: cell part; intracellular part; cytoplasm
Function: catalytic activity; transferase activity; transferase activity, transferring glycosyl groups; transferase activity, transferring pentosyl groups; nicotinate phosphoribosyltransferase activity
Molecular function: nicotinate-nucleotide diphosphorylase (carboxylating) activity; nicotinate phosphoribosyltransferase activity
Process: metabolic process; nitrogen compound metabolic process; cellular nitrogen compound metabolic process; nucleobase, nucleoside, nucleotide and nucleic acid metabolic process; nucleobase, nucleoside and nucleotide metabolic process; nucleoside phosphate metabolic process; nucleotide metabolic process; cellular metabolic process; cofactor metabolic process; coenzyme metabolic process; coenzyme biosynthetic process; pyridine nucleotide biosynthetic process; nicotinamide nucleotide biosynthetic process; nad biosynthetic process; nucleotide biosynthetic process; nicotinate nucleotide biosynthetic process; nicotinate nucleotide salvage

## References
PMID 15489334, PMID 18669648, PMID 17081983, PMID 16964243, PMID 17604275